CZC 24832
Type: synthetic organic

Targets:
1. phosphatidylinositol-4,5-bisphosphate 3-kinase catalytic subunit gamma [PIK3CG] (inhibitor, inhibition, selective; pKd 7.7; human; PMID 22544264)
2. phosphatidylinositol-4,5-bisphosphate 3-kinase catalytic subunit gamma [PIK3CG] (inhibitor, inhibition, selective; pIC50 7.6; human; PMID 22544264)